NFATC2 (nuclear factor of activated T cells 2)
Homo sapiens, CollecTRI

Content: signed transcription factor to target gene interactions collected from curated and text-mined resources

Activated targets (31):
- IL4 (interleukin 4): CytReg, ExTRI, IntAct, NTNU curated, SIGNOR, TFactS; PMID 10069428, 10772943, 10894164, 11687571, 11781715, 11956291, 12218118, 12355451, 12594266, 15048722, 15539155, 15684054 and 17 more
- CSF2 (colony stimulating factor 2): CytReg, ExTRI, GEREDB; PMID 10330159, 22911897, 8668213
- ENPP2 (ectonucleotide pyrophosphatase/phosphodiesterase 2): ExTRI, NTNU curated, TRRUST; PMID 15897878, 22986745
- MYOG (myogenin): ExTRI, SIGNOR; PMID 18676376
- GPC6 (glypican 6): SIGNOR; PMID 21871017
- IL21 (interleukin 21): CytReg, ExTRI, TFactS; PMID 15684054, 15879595
- TNFSF14 (TNF superfamily member 14): CytReg; PMID 12215452
- PLD1 (phospholipase D1): ExTRI, GEREDB, NTNU curated; PMID 16500900
- PTGS2 (prostaglandin-endoperoxide synthase 2): ExTRI, NTNU curated, SIGNOR, TFactS; PMID 18006811, 21871017, 23105117
- RCAN1 (regulator of calcineurin 1): ExTRI, NTNU curated; PMID 15975916
- CCL5 (C-C motif chemokine ligand 5): CytReg; PMID 9120310
- XCL1 (X-C motif chemokine ligand 1): ExTRI, GEREDB; PMID 10477599
- IL3 (interleukin 3): CytReg; PMID 9047239
- IL6 (interleukin 6): SIGNOR; PMID 17079331
- FST (follistatin): SIGNOR; PMID 15130492
- TNF (tumor necrosis factor): CytReg, ExTRI; PMID 10688670, 10760264, 10913190, 10952728, 11911478, 12560487, 16027109, 18097033, 18217957, 22844476, 23583303, 26903200 and 5 more
- APOBEC3G (apolipoprotein B mRNA editing enzyme catalytic subunit 3G): ExTRI, NTNU curated; PMID 21078663
- IL1B (interleukin 1 beta): CytReg, ExTRI; PMID 20424162, 26903200
- IL13 (interleukin 13): CytReg, ExTRI; PMID 15229217, 20368097, 22226971, 23796028
- IL2 (interleukin 2): CytReg, ExTRI, GEREDB, IntAct; PMID 11956291, 12560487, 15180435, 16873067, 1712901, 17237447, 17513763, 18097033, 20557936, 21458306, 21799768, 21832163 and 13 more
- MYOF (myoferlin): SIGNOR; PMID 23612709
- TNFSF13B (TNF superfamily member 13b): CytReg, TFactS; PMID 16497967
- IL5 (interleukin 5): CytReg, ExTRI; PMID 12452838, 17687519, 18217957, 21799768, 9399698
- IL10 (interleukin 10): CytReg, ExTRI; PMID 18962896, 21398617, 22427656
- MYC (MYC proto-oncogene, bHLH transcription factor): ExTRI, NTNU curated; PMID 22333584, 23858296
- IFNG (interferon gamma): CytReg, ExTRI, IntAct, TRRUST; PMID 10894164, 11520798, 12836278, 12842891, 15684054, 16237086, 18217957, 18962896, 21624129, 22123848, 22427656, 22844476 and 1 more
- FOXP3 (forkhead box P3): ExTRI, IntAct, NTNU curated, TRRUST; PMID 16517728, 17463169, 25126782
- IL31 (interleukin 31): CytReg, ExTRI; PMID 22045870, 25595785
- IL9 (interleukin 9): CytReg, ExTRI; PMID 22427656
- MDM2 (MDM2 proto-oncogene): ExTRI, TRRUST; PMID 22787160
- CD4 (CD4 molecule): ExTRI, GEREDB; PMID 10692237, 10799559, 16219537, 16880206, 17463169, 21799768, 9916709

Repressed targets (5):
- IL17A (interleukin 17A): CytReg; PMID 15459204, 22989874
- CDK4 (cyclin dependent kinase 4): ExTRI, GOA; PMID 12453415
- IL12B (interleukin 12B): CytReg; PMID 12876285
- CCNA2 (cyclin A2): ExTRI, NTNU curated; PMID 17637565
- CD3G (CD3 gamma subunit of T-cell receptor complex): GEREDB, TRRUST; PMID 15879122, 16219537

Targets with no sign in the literature, counted as activated by default (58):
- ABCA1 (ATP binding cassette subfamily A member 1): ExTRI, NTNU curated; PMID 19752193
- ACP5 (acid phosphatase 5, tartrate resistant): ExTRI; PMID 16888000
- APP (amyloid beta precursor protein): ExTRI; PMID 18081741
- ATM (ATM serine/threonine kinase): ExTRI; PMID 7565732
- BACE1 (beta-secretase 1): ExTRI; PMID 18081741
- CBX3 (chromobox 3): ExTRI; PMID 22079596
- CCR9 (C-C motif chemokine receptor 9): ExTRI; PMID 21148038
- CD28 (CD28 molecule): ExTRI; PMID 9111330
- CD34 (CD34 molecule): ExTRI; PMID 15292278
- CD3E (CD3 epsilon subunit of T-cell receptor complex): ExTRI; PMID 12374807, 16219537
- CD40 (CD40 molecule): ExTRI; PMID 15314684, 8530342
- CD40LG (CD40 ligand): DoRothEA-A, ExTRI, HTRI, TFactS; PMID 17237447, 18719603
- CFLAR (CASP8 and FADD like apoptosis regulator): ExTRI; PMID 15184502
- CIITA (class II major histocompatibility complex transactivator): ExTRI; PMID 17645498
- CREBBP (CREB binding lysine acetyltransferase): ExTRI; PMID 9625762
- CTLA4 (cytotoxic T-lymphocyte associated protein 4): ExTRI, HTRI; PMID 17785820
- CX3CR1 (C-X3-C motif chemokine receptor 1): ExTRI, TFactS; PMID 15347678
- CXCL8 (C-X-C motif chemokine ligand 8): ExTRI; PMID 22531917
- EGR3 (early growth response 3): ExTRI, TRRUST; PMID 9819402
- ENTPD2 (ectonucleoside triphosphate diphosphohydrolase 2): GEREDB; PMID 2394747
- FASLG (Fas ligand): ExTRI; PMID 9712859
- FGF2 (fibroblast growth factor 2): ExTRI; PMID 15184502
- GATA3 (GATA binding protein 3): ExTRI, NTNU curated; PMID 19056736
- GCG (glucagon): ExTRI; PMID 10026208
- GHRH (growth hormone releasing hormone): ExTRI; PMID 15319455
- HP (haptoglobin): ExTRI; PMID 9819402
- HSF1 (heat shock transcription factor 1): ExTRI; PMID 20834230
- HSPA9 (heat shock protein family A (Hsp70) member 9): ExTRI; PMID 9819402
- ICOS (inducible T cell costimulator): ExTRI, TFactS; PMID 16880206, 17986443
- IFNA1 (interferon alpha 1): ExTRI; PMID 10894164
- IL2RA (interleukin 2 receptor subunit alpha): ExTRI; PMID 17463169, 9763616
- KDM1A (lysine demethylase 1A): ExTRI; PMID 21452283
- LARGE1 (LARGE xylosyl- and glucuronyltransferase 1): ExTRI; PMID 21799768
- LGALS3 (galectin 3): ExTRI; PMID 22986745
- LGALS4 (galectin 4): ExTRI; PMID 15743762
- MAPK1 (mitogen-activated protein kinase 1): ExTRI; PMID 16880206
- MAPK8 (mitogen-activated protein kinase 8): ExTRI; PMID 15743762
- NFATC1 (nuclear factor of activated T cells 1): ExTRI, TFactS; PMID 11786533, 19564342
- NFATC2 (nuclear factor of activated T cells 2): ExTRI, TFactS; PMID 15743762, 17463169, 21452283, 21964595
- NFATC2IP (nuclear factor of activated T cells 2 interacting protein): ExTRI; PMID 22105856
- NKX2-3 (NK2 homeobox 3): ExTRI; PMID 21803625
- PARP1 (poly(ADP-ribose) polymerase 1): TFactS
- PLA2G2A (phospholipase A2 group IIA): GEREDB; PMID 16500900
- PRKCG (protein kinase C gamma): ExTRI; PMID 17398070
- PRL (prolactin): ExTRI; PMID 21964595
- PSMA5 (proteasome 20S subunit alpha 5): ExTRI; PMID 17398070
- RNASE3 (ribonuclease A family member 3): ExTRI; PMID 8999843
- S100A3 (S100 calcium binding protein A3): GEREDB; PMID 16500900
- SERPINF1 (serpin family F member 1): ExTRI; PMID 15184502
- STAT5A (signal transducer and activator of transcription 5A): ExTRI; PMID 21964595
- TAT (tyrosine aminotransferase): ExTRI; PMID 10207088
- TERT (telomerase reverse transcriptase): DoRothEA-A, ExTRI, HTRI, TRRUST; PMID 19843528
- TNFRSF12A (TNF receptor superfamily member 12A): ExTRI, NTNU curated; PMID 22767506
- TNFSF10 (TNF superfamily member 10): CytReg; PMID 21603612
- TNFSF11 (TNF superfamily member 11): ExTRI; PMID 15314684
- TNFSF12 (TNF superfamily member 12): ExTRI; PMID 22767506
- TRAF2 (TNF receptor associated factor 2): ExTRI; PMID 22105856
- VRK2 (VRK serine/threonine kinase 2): ExTRI; PMID 23105117
